EC 1.2.1.22: lactaldehyde dehydrogenase

Class: Oxidoreductases (EC 1.-.-.-) > Acting on the aldehyde or oxo group of donors (EC 1.2.-.-) > With NAD(+) or NADP(+) as acceptor (EC 1.2.1.-)
Reaction catalysed:
- (S)-lactaldehyde + NAD(+) + H2O = (S)-lactate + NADH + 2 H(+)
Rhea reactions: (S)-lactaldehyde + NAD(+) + H2O = (S)-lactate + NADH + 2 H(+) (RHEA:14277)
Pathways recorded on its proteins:
- Cofactor biosynthesis; coenzyme F420 biosynthesis (6)
- Carbohydrate degradation; L-fucose degradation (1)
- Carbohydrate degradation; L-rhamnose degradation (1)

Swiss-Prot proteins (7 in 7 organisms):
- Escherichia coli (strain K12): aldA (P25553)
- Methanocaldococcus jannaschii (strain ATCC 43067 / DSM 2661 / JAL-1 / JCM 10045 / NBRC 100440) (Methanococcus jannaschii): MJ1411 (Q58806)
- Methanococcus aeolicus (strain ATCC BAA-1280 / DSM 17508 / OCM 812 / Nankai-3): Maeo_1030 (A6UVT6)
- Methanococcus maripaludis (strain C5 / ATCC BAA-1333): MmarC5_0090 (A4FW36)
- Methanococcus maripaludis (strain C7 / ATCC BAA-1331): MmarC7_0731 (A6VH72)
- Methanococcus maripaludis (strain DSM 14266 / JCM 13030 / NBRC 101832 / S2 / LL): MMP1487 (Q6LX65)
- Methanococcus vannielii (strain ATCC 35089 / DSM 1224 / JCM 13029 / OCM 148 / SB): Mevan_0796 (A6UQD0)
